DYNLL1 (Homo sapiens): relations recorded in Comparative Toxicogenomics Database
This database curates links between chemicals and genes. Its gene-to-gene pairs are inferred by rule, often only because both genes are linked to the same chemical, so the cited papers may not show a direct effect.

DYNLL1 has its state changed by AQP7 [PMID 11972053, 32406909]; AQP9 [PMID 11972053, 19341753, 32406909]; AS3MT [PMID 28537708, 32406909]; CTSL [PMID 23968587, 32406909]; GSTO1 [PMID 16930657, 32406909]; OGA; PNP [PMID 12928150, 19248796, 32406909]; SLCO1B1 [PMID 16479312, 32406909].
DYNLL1 is affected by 17beta-estradiol [PMID 12154049, 32145629]; 2,2',4,4'-Tetrabromodiphenyl ether [PMID 31675489]; 2,4-dibromophenyl 2,4,6-tribromophenyl ether [PMID 31675489]; 2-amino-14,16-dimethyloctadecan-3-ol [PMID 32044396]; 2-methylcholine [PMID 21179406]; 3,3',5,5'-tetrabromobisphenol A [PMID 31675489]; 4,4'-sulfonyldiphenol [PMID 34186270]; 5-aza-2'-deoxycytidine [PMID 19151715]; CGP 52608 [PMID 28238834]; N(alpha)-methyl-L-tryptophan [PMID 31054353]; Resveratrol [PMID 12154049, 23557933]; T-2 toxin [PMID 34581912]; acrylamide [PMID 32763439]; afimoxifene [PMID 12154049]; aflatoxin B1 [PMID 27153756]; all-trans-retinoic acid [PMID 17045167]; aristolochic acid A [PMID 33212167]; arsenite(3-) [PMID 32406909]; atrazine [PMID 22378314]; azoxystrobin [PMID 33512557]; benzo[a]pyrene [PMID 27901495]; benzo[a]pyrene diol epoxide I [PMID 19150397]; bisphenol A [PMID 30903817, 31601247, 31675489]; chloropicrin [PMID 26352163]; copper(II) sulfate [PMID 19549813].
DYNLL1 is affected by curcumin [PMID 17198877]; cyclosporin A [PMID 25562108]; decabromodiphenyl ether [PMID 31675489]; diuron [PMID 21551480, 35967413]; enzyme inhibitor [PMID 23301498]; fulvestrant [PMID 12154049]; hydralazine [PMID 17183730]; hydrogen peroxide [PMID 12419474, 26846883]; ivermectin [PMID 32959892]; lead(0) [PMID 28903495]; leflunomide [PMID 28988120, 29427785]; quercetin [PMID 21632981]; raloxifene hydrochloride [PMID 12154049]; rotenone [PMID 33512557]; sarin [PMID 19522546]; sulindac sulfide [PMID 12734198]; tert-butyl hydroperoxide [PMID 12419474]; valproic acid [PMID 17183730, 23179753, 29154799].
DYNLL1 is in a complex with G3BP1; RORA.